# MTMR4 (myotubularin related protein 4)

Organism: Homo sapiens
Source: DEPOD

Protein substrates and sites (1):
- SMAD3 (SMAD family member 3): (in vivo); PMID 20061380
